Pathway figure: Mechanism by which mesenchymal stem cells-derived exosomes (MSCs-Exos) regulate the immune response
Paper: The Role of Exosomes from Mesenchymal Stem Cells in Spinal Cord Injury: A Systematic Review. Haoyu Wang, et al. Int J Stem Cells. 2024;17(3). PMC11361850, F3
Candidate Homo sapiens genes, from OCR of the figure and alias matching: MYD88, TLR4, PTEN, NLRP3, IRF5, ERN1, IRAK1, TRAF6

Caption: The mechanism by which mesenchymal stem cells-derived exosomes (MSCs-Exos) regulate the immune response. Bone marrow stem cell (BMSC)-Exos can regulate the TLR4/MyD88/NF-κB signaling pathway to produce the production of anti-inflammatory factors. MSCs-Exos with miR-181c and miR-23b can inhibit the formation of microglia via the Phosphatase and Tensin homolog (PTEN) signaling pathway and inhibit the TLR4/NF-κB pathway to inhibit the production of proinflammatory factors. Epidural fat (EF)-MSCs-Exos and human Wharton’s jelly (HWJ)-MSCs-Exos can inhibit the NLRP3 activation to inhibit the production of proinflammatory factors. MSCs-Exos with miR-125a and miR-124-3p can inhibit M2 macrophage polarization by regulating the IRF5 and Ern1 signaling pathways. MSCs-Exos with miR-216a-5p can inhibit M2 macrophage polarization by inhibiting TLR4/NF-κB and activating the PI3K/Akt signaling pathway. MSCs-Exos can inhibit the NFκB p65 signaling pathway to reduce astrocyte toxicity. MSCs-Exos with miR-146a-5p can inhibit the Traf6/Irak1/NF-κB signaling pathway to reduce astrocyte toxicity
